MNXR113833: S-adenosyl-L-methionine:25S rRNA (adenine2142-N1)-methyltransferase

Reaction: S-adenosyl-L-homocysteine (MNXM1102167) + N1-Methyladenine in rRNA (MNXM149124) + H(+) (MNXM1) = S-adenosyl-L-methionine (MNXM1363767) + Adenine in rRNA (MNXM147426)
Mass and charge balanced.
Compounds:
- S-adenosyl-L-homocysteine (MNXM1102167; chebi:57856), C14H20N6O5S, charge 0, SMILES NC1=NC=NC2=C1N=CN2[C@@H]1O[C@H](CSCC[C@H]([NH3+])C(=O)[O-])[C@@H](O)[C@H]1O
- N1-Methyladenine in rRNA (MNXM149124; keggC:C20647), C21H32N5O19P3*2, charge 0, SMILES [*][C@@H]1O[C@H](COP(=O)(O)O[C@H]2[C@@H](O)[C@H](N3C=NC4=C3N=CN(C)C4=N)O[C@@H]2COP(=O)(O)O[C@H]2[C@@H](O)[C@H]([*])O[C@@H]2COP(=O)(O)O)[C@@H](O)[C@H]1O
- H(+) (MNXM1; mnx:PROTON), H, charge 1, SMILES [H+]
- S-adenosyl-L-methionine (MNXM1363767; chebi:59789), C15H23N6O5S, charge 1, SMILES C[S+](CC[C@H]([NH3+])C(=O)[O-])C[C@H]1O[C@@H](N2C=NC3=C2N=CN=C3N)[C@H](O)[C@@H]1O
- Adenine in rRNA (MNXM147426; keggC:C20648), C20H30N5O19P3*2, charge 0, SMILES [*][C@@H]1O[C@H](COP(=O)(O)O[C@H]2[C@@H](O)[C@H](N3C=NC4=C(N)N=CN=C43)O[C@@H]2COP(=O)(O)O[C@H]2[C@@H](O)[C@H]([*])O[C@@H]2COP(=O)(O)O)[C@@H](O)[C@H]1O
EC numbers: 2.1.1.286 (25S rRNA (adenine(2142)-N(1))-methyltransferase); 2.1.1.287 (25S rRNA (adenine(645)-N(1))-methyltransferase)

The same reaction in each source database:
- KEGG R10497 (S-adenosyl-L-methionine:25S rRNA (adenine2142-N1)-methyltransferase; S-adenosyl-L-methionine:25S rRNA (adenine645-N1)-methyltransferase): S-Adenosyl-L-methionine + Adenine in rRNA <=> S-Adenosyl-L-homocysteine + C20647
